Reaction: Glucosyl-Ceramides = Glucosyl-Cermaides
Not balanced or not checked.

The same reaction in each source database:
- ModelSEED: Glucosyl-Ceramides = 2 H+ + Glucosyl-Cermaides

Names: RXN-11341.c

Source identifiers: ModelSEED rxn21652
MetaNetX MNXR175995
